1,4-dihydroxy-2-naphthoate biosynthesis in Mycobacterium sp. (strain KMS)

Class: Quinol/quinone metabolism

Sub-pathway: 1,4-dihydroxy-2-naphthoate from chorismate
Step 2 of 7: 2-succinyl-5-enolpyruvyl-6-hydroxy-3-cyclohexene-1-carboxylate synthase, gene menD (Mkms_0765), UniProt A1UAX3, EC 2.2.1.9
  isochorismate + 2-oxoglutarate + H(+) = 5-enolpyruvoyl-6-hydroxy-2-succinyl-cyclohex-3-ene-1-carboxylate + CO2 [RHEA:25593]
  Cofactors: Mg(2+), Mn(2+), thiamine diphosphate
  Evidence for the pathway: by sequence model
